# C1x-C1y:*-O1a:C5x+C8y-C5x+C8y
KEGG reaction class RC02043 (atom-type changes at the reaction centre, the different atoms and the matched atoms)

## Substrate-product pairs
- 3-Hydroxyindolin-2-one / Indolin-2-one

## Reactions
- Indolin-2-one + [Reduced NADPH---hemoprotein reductase] + Oxygen <=> 3-Hydroxyindolin-2-one + [Oxidized NADPH---hemoprotein reductase] + H2O (R07421)

## Pathways
- Benzoxazinoid biosynthesis (rn00402)
- Biosynthesis of various plant secondary metabolites (rn00999)
- Metabolic pathways (rn01100)
- Biosynthesis of secondary metabolites (rn01110)

## Orthologs
- indolin-2-one monooxygenase [EC:1.14.14.157] (K13224)
